Possible Homo sapiens genes, matched automatically to the figure's text: BCL3, PHB2, RELA, NFKB2, RASSF2, IL18, PSME4, PSMC2, MAP3K7, TAB2, TRAF3, PSMA7, LITAF, EDA, PSMA4, PSMD7, RPS3, IKBKB, MAP3K14, CHUK, NFKB1, EP300, IKBKE, IKBKG, SPHK1, TRAF2, PSMD9, LTA, EDAR, TAM, CYLD, TH, VCAM1, MT-CO2

Caption: Bulk RNA-Seq analysis reveals both canonical and non-canonical NFĸB pathways regulate immune signaling in DSG2Mut hiPSC-CMs. (A) RNA-Seq heatmap analysis and (B) KEGG NFĸB pathway schematic. For (A), we identified genes in the NFĸB pathway that were differentially expressed between Ctrl1 and DSG2Mut hiPSC-CMs (BH-adjusted p-value < 0.05). NFĸB pathway genes were identified using genes associated with the gene ontology term “NIK/NF-kappaB signaling” (GO:0038061). Color scale denotes row-scaled log expression values. For (B), purple lines and arrows indicate canonical NFĸB pathway; green lines and arrows indicate non-canonical NFĸB pathway; red shading indicates higher expression in DSG2Mut relative to control, blue indicates lower expression, and gray indicates no difference. (C) Schematic demonstrating canonical NFĸB signaling through RELA and non-canonical NFĸB signaling through RELB.
Paper: Altered Electrical, Biomolecular, and Immunologic Phenotypes in a Novel Patient-Derived Stem Cell Model of Desmoglein-2 Mutant ARVC. Robert N. Hawthorne, et al. J Clin Med. 2021 Jul;10(14):3061. PMC8306340, F5
Pathway figure: Altered Electrical, Biomolecular, and Immunologic Phenotypes in a Novel Patient-Derived Stem Cell Model of Desmoglein-2 Mutant ARVC
